Over-representation of Toll-like receptor signaling pathway genes
Peripheral arterial occlusive disease: Global gene expression analyses suggest a major role for immune and inflammatory responses. Shijun Fu, et al. BMC Genomics. 2008;9:369-369. PMC2529314, F8

Over-representation of Toll-like receptor signaling pathway genes. Analysis of over-representation of differentially expressed genes in pathway from KEGG. The Toll-like receptor signaling pathway is illustrated with significantly regulated genes highlighted.

Text mining of the figure suggests these Homo sapiens genes: TLR2, 100187907, CA14, TAB2, TOE1
Text mining of the figure suggests these Mus musculus genes: thf, Tlr2, Tab2, T2, cdm, Toe1, Ad
